Causal activity model. Organism: Homo sapiens, Lactobacillus delbrueckii subsp. bulgaricus ATCC 11842 = JCM 1002.

1. hormone activity, enabled by REG3A [PMID 36240758]
   input: EXTL3 [PMID 36240758]
   occurs in: extracellular region (part of small intestine) [PMID 36240758]
   part of: response to symbiotic bacterium (part of positive regulation of detection of glucose) [PMID 36240758]
   small-molecule activator (+): (R)-lactate
   directly positively regulates (+) step 2 (EXTL3 protein-hormone receptor activity) [PMID 36240758]

2. protein-hormone receptor activity, enabled by EXTL3 [PMID 36240758]
   occurs in: plasma membrane (part of pancreas) [PMID 19158046]
   part of: positive regulation of detection of glucose [PMID 36240758]

3. D-lactate dehydrogenase (NAD+) activity, enabled by ldhA [PMID 36240758]
   pyruvate => (R)-lactate [PMID 36240758]
   part of: lactate metabolic process [PMID 36240758]

Gene products: EXTL3, REG3A, ldhA

Model: Gut Microbiota lactate metabolism: Improvement of glucose tolerance by induction of REG3A. (Human-Lactobacillus)